Pathway figure: Modeling spatially restricted biochemical reactions
Paper: Computational approaches for modeling regulatory cellular networks. Narat J. Eungdamrong, et al. Trends Cell Biol. ;14(12):661-669. PMC3619405, F2

Caption: Modeling spatially restricted biochemical reactions. (a) Epidermal growth factor (EGF) activates the canonical Ras mitogen-activated protein kinase (MAPK) pathway on the plasma membrane through Grb2/Sos. In addition, EGF can trigger an elevation in intracellular Ca2+ through phospholipase Cγ (PLCγ). The exchange factor RasGRP1 translocates to the Golgi after Ca2+ binding, activating Golgi-bound Ras. Intracellular Ca2+ also activates the GTPase-activating protein (GAP) CAPRI, which translocates to the plasma membrane and deactivates plasma-membrane-bound Ras. A key question in this system is whether Ras molecules on the plasma membrane and those on the Golgi are activated for different durations by the EGF receptor (EGFR). (b) To answer this question, we need to build a model that includes spatial specifications. Hence, we use a set of partial differential equations (PDEs). The first two equations in this figure describe the activation in the cytoplasm, diffusion and capture of RasGRP1 on the Golgi membrane. The first equation describes the rate of change of activated RasGRP1 with respect to time. The rate of change of activated RasGRP1 has three components. The first term describes the diffusion of RasGRP in the cytoplasm, which is proportional to the second derivative of the concentration, (1/r)∂/∂r(r∂[Ca_RasGRP*]/∂r), multiplied by the diffusion coefficient DRasGRP*. The second and third terms describe the activation of RasGRP by binding of Ca2+ and deactivation by release of bound Ca2+. The parameters k1 and k2 are the rate constants for these processes. The second equation is called a boundary condition; in this case, it states that the flux of activated RasGRP1 to the Golgi membrane, 2πR∂[Ca_RasGRP*]/∂r, is equal to the rate of binding of RasGRP to Ras, konCa_[RasGRP*]|r=R, where the Golgi is defined as a circle with a radius (r) of R. The last equation states that the rate of change of RasGTP on the Golgi is equal to the rate of activation of Ras by RasGRP minus the rate of inactivation by a GAP. Note that, for clarity, the diffusion of RasGTP in the plane of the Golgi membrane is ignored. Similar equations and boundary conditions must be specified for the rest of the components. Analytical solutions are not guaranteed for many systems of PDEs, and PDE models are typically solved numerically. Abbreviation: IP3, inositol (1,4,5)-trisphosphate.
